Pathway figure: Polydatin Ameliorates Osteoporosis via Suppression of the Mitogen-Activated Protein Kinase Signaling Pathway
Paper: Polydatin Ameliorates Osteoporosis via Suppression of the Mitogen-Activated Protein Kinase Signaling Pathway. Ze Lin, et al. Front Cell Dev Biol. 2021;9:730362. PMC8511501, F6
Text mining of the figure suggests these Homo sapiens genes: MAP2K1, GRB2, PTPN1, NFKB2, PTPN11
Text mining of the figure suggests these Mus musculus genes: Map2k1, Grb2, ras, Ptpn1, Nfkb2, hf, Ptpn11, Bc1

Caption: Polydatin-targeted genes related to the top five shared KEGG pathways. (A) Polydatin-targeted genes related to the Chemokine signaling pathway: (1) MAPK signaling pathway and (2) NF-kB. (B) Polydatin-targeted genes related to Renal cell carcinoma: (1) HIF-1 signaling pathway, and (2) MAPK signaling pathway. (C) Polydatin-targeted genes related to the MAPK signaling pathway:(1) Classical MAP kinase pathway, (2) JUK and p38 MAP kinase pathway, and (3) NFκB. (D) Polydatin-targeted genes related to the Neurotrophin signaling pathway: (1) MAPK signaling pathway, and (2) NFκB. (E) Polydatin-targeted genes related to Pathways in cancer: (1) HIF-1 signaling pathway, (2) MAKP signaling pathway, (3) NFκB, and (4) HSP.
